Proposed signaling cascades recruited in the setting of remote ischemic conditioning based on available data
Remote Ischemic Conditioning in Cerebral Diseases and Neurointerventional Procedures: Recent Research Progress. Geng Zhou, et al. Front Neurol. 2018;9:339. PMC5964135, F2

Overview of the proposed signaling cascades recruited in the setting of remote ischemic conditioning based on available data. Abbreviations: Akt, protein kinase B; AR, aldose reductase; AP-1, activator protein 1; cGMP, cyclic guanosine monophosphate; COX-2, cyclooxygenase-2; Cx 43, connexin 43; DAG, diacylglycerol; eNOS, endothelial nitric oxide synthase; ERK, extracellular signal regulated kinase; Gs/Gi/q, stimulatory/inhibitory G protein; GPCR, G protein-coupled receptor; gp130, glycoprotein 130; GSK3β, glycogen synthase kinase 3 β; HIF-1α, hypoxia-inducible factor 1α; HSP, heat shock protein; IR, ischemia/reperfusion; iNOS, inducible nitric oxide synthase; JAK, Janus kinase; KATP, ATP-sensitive potassium channel; mPTP, mitochondrial permeability transition pore; Mito, mitochondria; NFκB, nuclear factor κB; NO, nitric oxide; P70S6K, p70 ribosomal S6 protein kinase; P90RSK, 90 ribosomal S6 kinase; PI3k, phosphoinositide-3 kinase; PKC, protein kinase C; PKG, protein kinase G; PLC, phospholipase C; RISK, reperfusion injury salvage kinase pathway; ROS, reactive oxygen species; sarcKATP, sarcolemmal potassium channels; sGC, soluble guanylate cyclase; SAFE, survivor activating factor enhancement; STAT, signal transducer and activator of transcription; TK, tyrosine kinase; TNFR, tumor necrosis factor receptor.

Text mining of the figure suggests these Homo sapiens genes: AR, CAT, BAD, BAX
Text mining of the figure suggests these Mus musculus genes: tk, Hif1a, Ar, Cat, Bad, Bax, Stat3
